14,15-dihydroxyeicosatrienoic acid
Sus scrofa, Comparative Toxicogenomics Database, MeSH C107016

Effects on cell and tissue processes:
- [deoxynivalenol affects regulation of cellular metabolic process] which results in decreased abundance of 14,15-dihydroxyeicosatrienoic acid, in Intestinal Mucosa, Cell Line (PMID 35307453)
